MAPT: innate immunity interactions
Curated in InnateDB. Organism: Homo sapiens.

GSK3B interacts with MAPT (physical association). anti tag coimmunoprecipitation, kidney cell line, PMID 15073173; affinity chromatography technology, PMID 22965877
MAPK8IP1 interacts with MAPT (physical association). coimmunoprecipitation, brain, PMID 19491104; anti tag coimmunoprecipitation, fibroblast, kidney cell line, PMID 19491104
MAPT interacts with Mapk8ip1 (physical association). coimmunoprecipitation, brain, PMID 19491104
MAPT physically interacts with Fyn (physical interaction). pull down, PMID 18467332
MAPT physically interacts with PLCG1 (physical interaction). pull down, PMID 18467332
MAPT physically interacts with SQSTM1 (physical interaction). anti tag coimmunoprecipitation, kidney cell line, PMID 15953362
PLCG2 physically interacts with MAPT (physical interaction). pull down, PMID 18467332
Phosphorylation of MAPT by GSK3B (phosphorylation; GSK3B as enzyme, MAPT as enzyme target). coimmunoprecipitation, kidney cell line, PMID 15522877; protein kinase assay, PMID 17078951
Ubiquitination reaction involving MAPT and SQSTM1 (ubiquitination; SQSTM1 as enzyme, MAPT as enzyme target). ubiquitination reaction, kidney cell line, PMID 15953362